MNXR202288: reaction in the MetaNetX namespace

Reaction: FMNH2 + N-acetyl-S-methyl-L-cysteine + O2 = FMN + (R)-N-acetyl-S-methyl-L-cysteine sulfoxide + H(+) + H2O
Mass and charge balanced.
Compounds:
- FMNH2 (MNXM1107623; chebi:57618), C17H21N4O9P, charge -2, SMILES CC1=C(C)C=C2C(=C1)NC1=C(NC(=O)NC1=O)N2C[C@H](O)[C@H](O)[C@H](O)COP(=O)([O-])[O-]
- N-acetyl-S-methyl-L-cysteine (MNXM1130032; chebi:194347), C6H10NO3S, charge -1, SMILES CSC[C@H](NC(C)=O)C(=O)[O-]
- O2 (MNXM735438; chebi:15379), O2, charge 0, SMILES O=O
- FMN (MNXM1364148; chebi:58210), C17H18N4O9P, charge -3, SMILES CC1=C(C)C=C2C(=C1)N=C1C(=O)[N-]C(=O)N=C1N2C[C@H](O)[C@H](O)[C@H](O)COP(=O)([O-])[O-]
- (R)-N-acetyl-S-methyl-L-cysteine sulfoxide (MNXM1378762; chebi:194348), C6H10NO4S, charge -1, SMILES CC(=O)N[C@@H](C[S@@+](C)[O-])C(=O)[O-]
- H(+) (MNXM1; mnx:PROTON), H, charge 1, SMILES [H+]
- H2O (WATER; mnx:WATER), H2O, charge 0, SMILES [H]O[H]
EC numbers: 1.14.14

The same reaction in each source database:
- MetaCyc RXN-23605: N-acetyl-S-methy-L-cysteine + dioxygen + FMNH2 => (R)-N-acetyl-S-methyl-L-cysteine sulfoxide + H2O + FMN + H+
- Rhea 75535: N-acetyl-S-methyl-L-cysteine + FMNH2 + O2 = (R)-N-acetyl-S-methyl-L-cysteine sulfoxide + FMN + H2O + H(+)
